Irf2: innate immunity interactions
Curated in InnateDB. Organism: Mus musculus.

Ciita interacts with Irf2 (transcriptional regulation; Ciita dna). electrophoretic mobility supershift assay, PMID 11464288
Ciita physically interacts with Irf2 (physical interaction; Ciita dna). electrophoretic mobility supershift assay, macrophage, microglial cell, PMID 11160280
Complex of 3 interactors (transcriptional regulation; Ciita dna). electrophoretic mobility supershift assay, PMID 11464288
Gbp5 interacts with Irf2 (physical association; Gbp5 dna). affinity chromatography technology, macrophage, ascites, PMID 12537697
ISG15 interacts with Irf2 (physical association; ISG15 dna). electrophoretic mobility supershift assay, PMID 11058120; unspecified method, PMID 2974800
Irf2 interacts with Btk (physical association). anti bait coimmunoprecipitation, macrophage, ascites, PMID 18652890
Irf2 interacts with Cxcl11 (physical association; Cxcl11 dna). chromatin immunoprecipitation assays, macrophage, PMID 19299558
Irf2 interacts with Myd88 (physical association; Myd88 dna). electrophoretic mobility supershift assay, myeloblast, myelocytic leukemia cell line, PMID 7567467
Irf2 interacts with Ptgs2 (physical association; Ptgs2 dna). unspecified method, PMID 10859338; affinity chromatography technology, macrophage, ascites, PMID 12537697; electrophoretic mobility supershift assay, peritoneal macrophage, PMID 12537697
Irf2 interacts with Ptgs2 (transcriptional regulation; Ptgs2 dna). affinity chromatography technology, macrophage, ascites, PMID 10859338; electrophoretic mobility supershift assay, peritoneal macrophage, peritoneum, PMID 10859338
Irf2 interacts with Tlr9 (transcriptional regulation; Tlr9 dna). electrophoretic mobility supershift assay, macrophage, ascites, PMID 16301648
Irf2 interacts with Tnfrsf14 (transcriptional regulation; Tnfrsf14 dna). electrophoretic mobility supershift assay, T cell, T-cell lymphoma cell, PMID 18155158; chromatin immunoprecipitation assays, T cell, T-cell lymphoma cell, PMID 18155158
Irf2 interacts with Usp18 (transcriptional regulation; Usp18 dna). electrophoretic mobility supershift assay, macrophage, ascites, PMID 11854279
Irf2 physically interacts with Ifi47 (physical interaction; Ifi47 dna). electrophoretic mobility supershift assay, fibroblast, PMID 8972906
KAT2A interacts with Irf2 (physical association). pull down, PMID 10022868
KAT2A physically interacts with Irf2 (physical interaction). affinity chromatography technology, PMID 10022868
SOCS1 physically interacts with Irf2 (physical interaction; SOCS1 dna). electrophoretic mobility supershift assay, thymocyte, PMID 15545275
Tlr3 interacts with Irf2 (physical association; Tlr3 dna). electrophoretic mobility supershift assay, macrophage, ascites, PMID 12672806; unspecified method, PMID 12672806
VCAM1 interacts with Irf2 (physical association; VCAM1 dna). unspecified method, PMID 9625761; electrophoretic mobility supershift assay, skeletal muscle myoblast, myoblast cell line, PMID 9490737